Glyoxylate and dicarboxylate metabolism in Ogataea polymorpha
Subsystem of hanpo-GEM, a genome-scale metabolic model of Ogataea polymorpha. It holds 34 reactions and 25 genes.

- 2 acetyl-CoA <=> acetoacetyl-CoA + CoA in the cytoplasm. acetyl-CoA C-acetyltransferase (EC 2.3.1.9), encoded by Hanpo2_16634.
- 2 hydrogen peroxide => 2 H2O + oxygen in the cytoplasm. catalase (EC 1.11.1.6), encoded by Hanpo2_95533. PMID 3536508.
- 2 hydrogen peroxide => 2 H2O + oxygen in the peroxisome. catalase (EC 1.11.1.6), encoded by Hanpo2_95533. PMID 9931255.
- citrate <=> cis-aconitate + H2O in the cytoplasm. citrate to cis-aconitate(3-), cytoplasmic (EC 4.2.1.3), encoded by Hanpo2_17490 or Hanpo2_86856. PMID 15975908.
- cis-aconitate + H2O <=> isocitrate in the cytoplasm. cis-aconitate(3-) to isocitrate (EC 4.2.1.3), encoded by Hanpo2_17490 or Hanpo2_86856. PMID 15975908.
- isocitrate => glyoxylate + succinate in the cytoplasm. isocitrate lyase (EC 4.1.3.1, 4.1.3.30), encoded by Hanpo2_17519.
- glyoxylate + L-alanine => L-glycine + pyruvate in the cytoplasm. alanine glyoxylate aminotransferase (EC 2.6.1.44), encoded by Hanpo2_99179.
- L-serine + THF <=> 5,10-methylenetetrahydrofolate + H2O + L-glycine in the cytoplasm. glycine hydroxymethyltransferase (EC 2.1.2.1), encoded by Hanpo2_16103 or Hanpo2_24994. PMID 8852837.
- acetyl-CoA + glyoxylate + H2O => (S)-malate + CoA + H+ in the cytoplasm. malate synthase (EC 2.3.3.9), encoded by Hanpo2_98584.
- (S)-malate + NAD <=> H+ + NADH + oxaloacetate in the cytoplasm. malate dehydrogenase, cytoplasmic (EC 1.1.1.37), encoded by Hanpo2_16957 or Hanpo2_83598. PMID 11914276.
- formate + NAD => CO2 + NADH in the cytoplasm. formate dehydrogenase (EC 1.2.1.2), encoded by Hanpo2_80896.
- ammonium + ATP + L-glutamate => ADP + H+ + L-glutamine + phosphate in the cytoplasm. glutamine synthetase (EC 6.3.1.2), encoded by Hanpo2_15336. PMID 9611819.
- L-serine + THF <=> 5,10-methylenetetrahydrofolate + H2O + L-glycine in the mitochondrion. glycine hydroxymethyltransferase (EC 2.1.2.1), encoded by Hanpo2_16103 or Hanpo2_24994. PMID 22672422, 8852837.
- L-glycine + NAD + THF => 5,10-methylenetetrahydrofolate + ammonium + CO2 + NADH in the mitochondrion. glycine cleavage system (EC 1.4.4.2, 1.8.1.4, 2.1.2.10), encoded by OLD_sce_YAL044C and Hanpo2_15592 and Hanpo2_91309 and Hanpo2_15589.
- H+ + L-glycine + lipoamide => CO2 + S(8)-aminomethyldihydrolipoamide in the mitochondrion. glycine-cleavage complex (lipoamide) (EC 1.4.4.2, 1.8.1.4, 2.1.2.10), encoded by OLD_sce_YAL044C and Hanpo2_15592 and Hanpo2_91309 and Hanpo2_15589.
- S(8)-aminomethyldihydrolipoamide + THF => 5,10-methylenetetrahydrofolate + ammonium + dihydrolipoamide in the mitochondrion. glycine-cleavage system (lipoamide) (EC 1.4.4.2, 1.8.1.4, 2.1.2.10), encoded by OLD_sce_YAL044C and Hanpo2_15592 and Hanpo2_91309 and Hanpo2_15589.
- dihydrolipoamide + NAD => H+ + lipoamide + NADH in the mitochondrion. glycine-cleavage complex (lipoamide) (EC 1.2.4.2, 1.4.4.2, 1.8.1.4, 2.1.2.10, 2.3.1.61), encoded by (OLD_sce_YAL044C and Hanpo2_15592 and Hanpo2_91309 and Hanpo2_15589) or (Hanpo2_17478 and Hanpo2_91309 and Hanpo2_17421).
- 2-oxoglutarate + H+ + lipoamide => CO2 + S(8)-succinyldihydrolipoamide in the mitochondrion. oxoglutarate dehydrogenase (lipoamide) (EC 1.2.4.2, 1.8.1.4, 2.3.1.61), encoded by Hanpo2_17478 and Hanpo2_91309 and Hanpo2_17421. PMID 10224250.
- CoA + S(8)-succinyldihydrolipoamide => dihydrolipoamide + succinyl-CoA in the mitochondrion. oxoglutarate dehydrogenase (dihydrolipoamide S-succinyltransferase) (EC 1.2.4.2, 1.8.1.4, 2.3.1.61), encoded by Hanpo2_17478 and Hanpo2_91309 and Hanpo2_17421. PMID 2178788.
- H+ + L-glycine + lipoylprotein => CO2 + S(8)-aminomethyldihydrolipoylprotein in the mitochondrion. glycine-cleavage complex (lipoylprotein) (EC 1.4.4.2, 1.8.1.4, 2.1.2.10), encoded by OLD_sce_YAL044C and Hanpo2_15592 and Hanpo2_91309 and Hanpo2_15589.
- S(8)-aminomethyldihydrolipoylprotein + THF => 5,10-methylenetetrahydrofolate + ammonium + dihydrolipoylprotein in the mitochondrion. glycine-cleavage complex (lipoylprotein) (EC 1.4.4.2, 1.8.1.4, 2.1.2.10), encoded by OLD_sce_YAL044C and Hanpo2_15592 and Hanpo2_91309 and Hanpo2_15589.
- dihydrolipoylprotein + NAD => H+ + lipoylprotein + NADH in the mitochondrion. glycine-cleavage complex (lipoylprotein) (EC 1.4.4.2, 1.8.1.4, 2.1.2.10), encoded by OLD_sce_YAL044C and Hanpo2_15592 and Hanpo2_91309 and Hanpo2_15589.
- (S)-malate + NAD <=> H+ + NADH + oxaloacetate in the mitochondrion. malate dehydrogenase (EC 1.1.1.37), encoded by Hanpo2_16957 or Hanpo2_83598. PMID 9175438.
- H2O + oxaloacetate + propionyl-CoA => 2-methylcitrate + CoA + H+ in the mitochondrion. 2-methylcitrate synthase (EC 2.3.3.1), encoded by Hanpo2_16058. PMID 16332871.
- acetyl-CoA + H2O + oxaloacetate => citrate + CoA + H+ in the mitochondrion. citrate synthase (EC 2.3.3.1), encoded by Hanpo2_16058. PMID 9140965.
- citrate <=> cis-aconitate + H2O in the mitochondrion. citrate to cis-aconitate(3-) (EC 4.2.1.3), encoded by Hanpo2_17490 or Hanpo2_86856. PMID 21623372.
- cis-aconitate + H2O <=> isocitrate in the mitochondrion. cis-aconitate(3-) to isocitrate (EC 4.2.1.3), encoded by Hanpo2_17490 or Hanpo2_86856. PMID 21623372.
- acetyl-CoA + glyoxylate + H2O => (S)-malate + CoA + H+ in the peroxisome. malate synthase (EC 2.3.3.9), encoded by Hanpo2_98584. PMID 11846793.
- (S)-malate + NAD <=> H+ + NADH + oxaloacetate in the peroxisome. malate dehydrogenase, peroxisomal (EC 1.1.1.37), encoded by Hanpo2_16957 or Hanpo2_83598. PMID 9175438.
- acetyl-CoA + H2O + oxaloacetate => citrate + CoA + H+ in the peroxisome. citrate synthase, peroxisomal (EC 2.3.3.16), encoded by Hanpo2_16058. PMID 10587442.
- (2S,3R)-3-hydroxybutane-1,2,3-tricarboxylic acid => pyruvate + succinate in the mitochondrion. methylisocitrate lyase (EC 4.1.3.30), encoded by Hanpo2_17519. PMID 16332871.
- CoA + NAD + pyruvate => acetyl-CoA + CO2 + NADH in the mitochondrion. pyruvate dehydrogenase (EC 1.2.4.1, 1.8.1.4, 2.3.1.12), encoded by (Hanpo2_15670 and Hanpo2_16822 and Hanpo2_91309 and Hanpo2_16409 and Hanpo2_15951) or OLD_rhto_RHTO_03059. PMID 8433986.
- 2 acetyl-CoA <=> acetoacetyl-CoA + CoA in the mitochondrion. acetyl-CoA C-acetyltransferase (EC 2.3.1.9), encoded by Hanpo2_16634.
- 5,10-methenyl-THF + H2O => 5-formyltetrahydrofolic acid + H+ in the mitochondrion. tetrahydrofolate aminomethyltransferase (EC 1.4.4.2, 1.8.1.4, 2.1.2.10), encoded by OLD_sce_YAL044C and Hanpo2_15592 and Hanpo2_91309 and Hanpo2_15589.

Genes: Hanpo2_16058, Hanpo2_16634, Hanpo2_99179, Hanpo2_95533, Hanpo2_17490, Hanpo2_86856, Hanpo2_80896, Hanpo2_15336, OLD_sce_YAL044C, Hanpo2_15592, Hanpo2_91309, Hanpo2_15589, Hanpo2_16103, Hanpo2_24994, Hanpo2_17478, Hanpo2_17421, Hanpo2_17519, Hanpo2_16957, Hanpo2_83598, Hanpo2_98584, Hanpo2_15670, Hanpo2_16822, Hanpo2_16409, Hanpo2_15951, OLD_rhto_RHTO_03059